Compound: Avermectin B2a aglycone
KEGG compound C11971

Properties:
- Formula: C34H50O9
- Exact mass: 602.3455
- Mol weight: 602.75

Reactions:
- 5-Oxoavermectin ''2a'' aglycone + NADPH + H+ <=> Avermectin B2a aglycone + NADP+ (R06472)
- Avermectin B2a aglycone + S-Adenosyl-L-methionine <=> Avermectin A2a aglycone + S-Adenosyl-L-homocysteine (R06476, EC 2.1.1.-)
- Avermectin B2a aglycone + dTDP-L-oleandrose <=> Avermectin B2a monosaccharide + dTDP (R06484, EC 2.4.1.-)

Pathways:
- Biosynthesis of 12-, 14- and 16-membered macrolides (map00522)

Classification:
- Lipids > PK  Polyketides > PK04 Macrolides and lactone polyketides

Cross-references:
- PubChem: 14132
- ChEBI: 29541
- J-GLOBAL: J2.778.610C
